Pathway figure: Production of ribonucleotide precursors by Gamma-radiolysis of briny HCN solutions demonstrated by Fahrenbach and co-workers
Paper: Prebiotic Reaction Networks in Water. Quoc Phuong Tran, et al. Life (Basel). 2020 Dec;10(12):352. PMC7765580, F7

Caption: Production of ribonucleotide precursors by γ-radiolysis of briny HCN solutions demonstrated by Fahrenbach and co-workers []. (A) Radiolysis of briny water produces the reducing and oxidising species required for the synthesis of glycolaldehyde 4 and cyanamide 26 which come together in the first step of the Powner-Sutherland pathway to produce 2-aminooxazole 27. (B) Scheme for the experimental procedure that starts with gamma radiolysis followed by dry-down and heating. Schemes were redrawn based on and from reference [].
